Organism: Mesocricetus auratus (Golden hamster)

Member: Dihydrolipoyllysine-residue succinyltransferase component of 2-oxoglutarate dehydrogenase complex, mitochondrial, gene DLST, UniProt P86219, EC 2.3.1.61
  N(6)-[(R)-S(8)-succinyldihydrolipoyl]-L-lysyl-[protein] + CoA => N(6)-[(R)-dihydrolipoyl]-L-lysyl-[protein] + succinyl-CoA [RHEA:15213]
  Cofactors: (R)-lipoate
  Location: Mitochondrion matrix. Nucleus
  Function: Dihydrolipoamide succinyltransferase (E2) component of the 2-oxoglutarate dehydrogenase complex (By similarity). The 2-oxoglutarate dehydrogenase complex catalyzes the overall conversion of 2-oxoglutarate to succinyl-CoA and CO(2) (By similarity). The 2-oxoglutarate dehydrogenase complex is mainly active in the mitochondrion. A fraction of the 2-oxoglutarate dehydrogenase complex also localizes in the nucleus and is required for lysine succinylation of histones: associates with KAT2A on chromatin and provides succinyl-CoA to histone succinyltransferase KAT2A (By similarity).
  Evidence for the pathway: by similarity

Sub-pathway: isocitrate from oxaloacetate
Step 1 of 2: Citrate synthase, mitochondrial, gene CS, UniProt Q0QEL7, EC 2.3.3.1
  oxaloacetate + acetyl-CoA + H2O = citrate + CoA + H(+) [RHEA:16845]
  Location: Mitochondrion matrix
  Function: Key enzyme of the Krebs tricarboxylic acid cycle which catalyzes the synthesis of citrate from acetyl coenzyme A and oxaloacetate.
  Evidence for the pathway: by similarity

Sub-pathway: succinate from succinyl-CoA (ligase route)
Step 1 of 1: Succinate--CoA ligase [ADP-forming] subunit beta, mitochondrial, gene Sucla2, UniProt P86226, EC 6.2.1.5, 6.2.1.-, 6.2.1.9
  succinate + ATP + CoA = succinyl-CoA + ADP + phosphate [RHEA:17661]
  (S)-malate + ATP + CoA = (S)-malyl-CoA + ADP + phosphate [RHEA:26193]
  Location: Mitochondrion
  Evidence for the pathway: by similarity

Sub-pathway: fumarate from succinate (eukaryal route)
Step 1 of 1: Succinate dehydrogenase [ubiquinone] flavoprotein subunit, mitochondrial, gene SDHA, UniProt Q0QF17, EC 1.3.5.1, 1.1.5.-
  a ubiquinone + succinate = a ubiquinol + fumarate [RHEA:13713]
  (R)-malate + a quinone => enol-oxaloacetate + a quinol [RHEA:79827]
  (S)-malate + a quinone => enol-oxaloacetate + a quinol [RHEA:79831]
  Cofactors: FAD
  Regulation: Enol-oxaloacetate inhibits the succinate dehydrogenase activity.
  Location: Mitochondrion inner membrane; Peripheral membrane protein; Matrix side
  Evidence for the pathway: by similarity

Pathway: tricarboxylic acid cycle (carbohydrate metabolism) in Mesocricetus auratus (Golden hamster).
